2,4,6-trimethyl-N-(meta-3-trifluoromethylphenyl)benzenesulfonamide
Rattus norvegicus, Comparative Toxicogenomics Database, MeSH C473783

Interactions in context:
- [2,4,6-trimethyl-N-(meta-3-trifluoromethylphenyl)benzenesulfonamide results in increased expression of PLCG1 protein] which results in increased abundance of Inositol 1,4,5-Trisphosphate (PMID 16973916)

Effects on cell and tissue processes:
- [2,4,6-trimethyl-N-(meta-3-trifluoromethylphenyl)benzenesulfonamide results in increased expression of PLCG1 protein] which results in increased positive regulation of epithelial cell migration, in Epithelial Cells, Cell Line (PMID 16973916)
